Schematic Presentation of the Probable Synthetic Pathway of the Molecule “SLP”
Design of a Structurally Novel Multipotent Drug Candidate by the Scaffold Architecture Technique for ACE-II, NSP15, and Mpro Protein Inhibition: Identification and Isolation of a Natural Product to Prevent the Severity of Future Variants of Covid 19 and a Colorectal Anticancer Drug. Sourav Pakrashy, et al. ACS Omega. 2022 Sep 20;7(37):33408-33422. PMC9494648, S1

Possible Homo sapiens genes, matched automatically to the figure's text: NBN, NME1, CAT, CRAT, GLYAT, USH1G, NAA50, TSC1, CCL26, S100B, OTSC1
